Methylglyoxal degradation in Synechococcus sp. (strain JA-2-3B'a(2-13)) (Cyanobacteria bacterium Yellowstone B-Prime)

Class: Secondary metabolite metabolism

Sub-pathway: (R)-lactate from methylglyoxal
Step 2 of 2: Hydroxyacylglutathione hydrolase, gene gloB (CYB_0151), UniProt Q2JPX4, EC 3.1.2.6
  an S-(2-hydroxyacyl)glutathione + H2O = a 2-hydroxy carboxylate + glutathione + H(+) [RHEA:21864]
  Cofactors: Zn(2+)
  Function: Thiolesterase that catalyzes the hydrolysis of S-D-lactoyl-glutathione to form glutathione and D-lactic acid.
  Evidence for the pathway: by sequence model
